Bromodiphenhydramine H1-Antihistamine Blood Vessel Constriction Action Pathway (SMP0175015)

Organism: Homo sapiens
Category: Metabolite Pathway / Drug Action

Description
Bromodiphenhydramine is an ethanolamine H1-antihistamine. H1-antihistamines interfere with the agonist action of histamine at the H1 receptor and are administered to attenuate inflammatory process in order to treat conditions such as allergic rhinitis, allergic conjunctivitis, and urticaria. H1-antihistamines act on H1 receptors in T-cells to inhibit the immune response, in blood vessels to constrict dilated blood vessels, and in smooth muscles of lungs and intestines to relax those muscles. Allergies causes blood vessel dilation which causes swelling (edema) and fluid leakage. Bromodiphenhydramine inhibits the H1 histamine receptor on blood vessel endothelial cells. This normally activates the Gq signalling cascade which activates phospholipase C which catalyzes the production of Inositol 1,4,5-trisphosphate (IP3) and Diacylglycerol (DAG). Because of the inhibition, IP3 doesn't activate the release of calcium from the sarcoplasmic reticulum, and DAG doesn't activate the release of calcium into the cytosol of the endothelial cell. This causes a low concentration of calcium in the cytosol, and it, therefore, cannot bind to calmodulin. Calcium bound calmodulin is required for the activation of the calmodulin-binding domain of nitric oxide synthase. The inhibition of nitric oxide synthesis prevents the activation of myosin light chain phosphatase. This causes an accumulation of myosin light chain-phosphate which causes the muscle to contract and the blood vessel to constrict, decreasing the swelling and fluid leakage from the blood vessels caused by allergens.

Proteins
Protein kinase C alpha type (PRKCA, P17252); Histamine H1 receptor (HRH1, P35367); Nitric oxide synthase, endothelial (NOS3, P29474); Voltage-dependent P/Q-type calcium channel subunit alpha-1A (CACNA1A, O00555); Voltage-dependent L-type calcium channel subunit beta-1 (CACNB1, Q02641); Voltage-dependent calcium channel subunit alpha-2/delta-2 (CACNA2D2, Q9NY47); Inositol 1,4,5-trisphosphate receptor type 1 (ITPR1, Q14643); Myosin light chain 3 (MYL3, P08590); Calmodulin-1 (CALM1, P0DP23); Myosin light chain kinase, smooth muscle (MYLK, Q15746); Phospholipase; Calmodulin

Genes in the diagram
GNAQ, PLCB1, PPP1CB

Compounds and other labels in the diagram
Activation; Bromodiphenhydramine; Calcium; Citrulline; diacylglycerol; FAD; Flavin Mononucleotide; Histamine; Hydrogen Ion; Inhibition; Inositol 1,4,5-trisphosphate; L-Arginine; Magnesium; Manganese; NADP; NADPH; Nitric oxide; Oxygen; Phosphatidylinositol 4,5-bisphosphate; Protein; Tetrahydrobiopterin; Water

References
PMID 22035879, PMID 7913608, PMID 2174351, PMID 11752352, PMID 2890562, PMID 6701456, PMID 1678430, PMID 4074605, PMID 6449094, PMID 29126136, PMID 6385987, PMID 7925473, PMID 12508121, PMID 3417683, PMID 3357795, PMID 2789520, PMID 11118617